Organism: Homo sapiens
Source: CellChatDB, pathway

Members (4):
1. CLDN1, CLDN11, CLDN2, CLDN3

Category: CLDN